Phthalate (cpd01129) in ModelSEED biochemistry

formula C8H4O4, charge -2, mass 164.0; SMILES O=C([O-])c1ccccc1C(=O)[O-]; InChIKey XNGIFLGASWRNHJ-UHFFFAOYSA-L

Synonyms: 1,2-Benzenedicarboxylic acid; 1,2-benzenedicarboxylate; 1,2-benzenedicarboxylic acid; Phthalic acid; benzene-1,2-dicarboxylate; benzene-1,2-dicarboxylic acid; o-Phthalic acid; o-benzenedicarboxylic acid

KEGG C01606; MetaCyc PHTHALATE; ChEBI 17563

Formed in:
- H2O + Phthalylamide <=> Phthalate + Substituted amine (rxn03503, EC 3.5.1.79)
- H2O + NAD + o-Formylbenzoic acid => NADH + 2 H+ + Phthalate (rxn03915, EC 1.2.1.78)
- NAD + 1,2-Dihydrophthalic acid => NADH + H+ + Phthalate (rxn07517, EC 1.3.1.19)
- H2O + 2-Hydroxy-6-oxo-6-(2-carboxyphenyl)-hexa-2,4-dienoate => H+ + Oxopent-4-enoate + Phthalate (rxn07609, EC 3.7.1.-)
- H2O + A-PHTHALYLAMIDE <=> Phthalate + Substituted amine (rxn18170, EC 3.5.1.79)
- H2O2 + Reactive Blue 5 => 4 H+ + Phthalate + 2,2'-disulfonyl azobenzene + 3-[(4-amino-6-chloro-1,3,5-triazin-2-yl)amino]benzenesulfonate (rxn22164, EC 1.11.1.19)
- H2O + 2-hydroxy-6-(2-carboxyphenyl)-6-oxo-2,4-hexadienoate => H+ + Oxopent-4-enoate + Phthalate (rxn23795)
- 2 H2O2 + Reactive Blue 5 => 2 H2O + 2 H+ + Phthalate + 2,2'-disulfonyl azobenzene + 3-[(4-amino-6-chloro-1,3,5-triazin-2-yl)amino]benzenesulfonate (rxn46508, EC 1.11.1.19)
- NADPH + Butachlor <=> NADP + H+ + Phthalate + BHT + UNKNOWN (rxn47507)
- H2O + Phthalylamide <=> Phthalate + Aralkylamine (rxn49199)
- 2 H2O2 + Reactive Blue 5 => 2 H2O + 2 H+ + Phthalate + 3-[(4-amino-6-chloro-1,3,5-triazin-2-yl)amino]benzenesulfonate + 2,2'-disulfonyl azobenzene (rxn49812)
- H2O + monoisobutyl phthalate => H+ + Phthalate + Isobutyl alcohol (rxn60009)
Consumed in:
- NADH + O2 + H+ + Phthalate => NAD + Phthalate-4,5-cis-dihydrodiol (rxn02593, EC 1.14.12.7)
- NADH + O2 + H+ + Phthalate => NAD + Phthalate 3,4-cis-dihydrodiol (rxn16089, EC 1.14.12.-)